DDR1
Organism: Homo sapiens

Complexes listed under this subunit:
DDR1 x2 [PDB; PDB:3zos, PDB:6y23, PDB:5say, PDB:5fdx, PDB:7bcm, PDB:6gwr, PDB:6hp9, PDB:4bkj]